Caption: Metabolic model of Acetothermia sp. Ran1 based on the annotated genome sequences (Supplementary Data Set). AA = Amino acids; BCAA = Branched-chain amino acids; Sec = Secretion system; Glycerol-3P = Glycerol-3-phosphate; PPP = Pentose phosphate pathway; PRPP = 5-Phospho-alpha-D-ribose-1-diphosphate; ATP = Adenosine triphosphate; CoA = Coenzyme A; THF = Tetrahydrofolate; NAD(P)H = Nicotinamide adenine dinucleotide (phosphate) hydrogen; Pi = Phosphate; PPi = Pyrophosphate; MTA = 5’-S-Methyl-5’-thioadenosine; MNT = Manganese transporter; TRK = Potassium (K) transporter; MGT = Magnesium transporter; FED = Ferrous iron (Fe2+) transporter; ZUP = Zinc (Zn) transporter; MFS = Major facilitator superfamily transporter. More details on amino acids and electron transport metabolisms are shown in Figure . “(Color figure online)”
Paper: Novel prosthecate bacteria from the candidate phylum Acetothermia. Liping Hao, et al. ISME J. 2018 Sep;12(9):2225-2237. PMC6092417, F5
Pathway figure: Metabolic model of Acetothermia sp
